Streptokinase (adrenocorticotropin)

Organism: not recorded

Function:
Corticotropin (ACTH or adrenocorticotropic hormone) is a polypeptide hormone produced and secreted by the pituitary gland. It is an important player in the hypothalamic-pituitary-adrenal axis.